# Methacycline
KEGG compound C07654
Also called: Metacycline

Properties:
Formula: C22H22N2O8
Exact mass: 442.1376
Mol weight: 442.42

Comment:
Same as: D04972

Cross-references:
CAS: 914-00-1
PubChem: 9856
ChEBI: 6805
J-GLOBAL: J7.166H
